CDH16: innate immunity interactions
Curated in InnateDB. Organism: Homo sapiens.

CDH16 interacts with EGR1 (physical association; CDH16 dna). chromatin immunoprecipitation assay, lymphocyte, chronic myeloid leukemia cell line, PMID 20690147